# CIB2
Type: protein
Organism: Homo sapiens
Identifier: O75838
Protein name: Calcium and integrin-binding family member 2

Targets:
1. CIB2 up-regulates the activity of AIIB/b3 integrin (complex) by binding. PMID 35408910
2. CIB2 up-regulates the activity of TMC1 by binding. PMID 28663585
3. CIB2 up-regulates the activity of TMC2 by binding. PMID 28663585
4. CIB2 up-regulates the activity of a7/b1 integrin (complex) by binding. PMID 35408910
5. CIB2 down-regulates the activity of mTORC1 (complex) by binding. PMID 34162842